Curated chemical-gene interactions, Comparative Toxicogenomics Database
Organism: Danio rerio

Effects on cell and tissue processes:
- [Cadmium affects metabolic process] which results in decreased abundance of the compound, in Intestines (PMID 39288879)
- [[Cadmium co-treated with [Polypropylenes results in increased abundance of Microplastics]] affects metabolic process] which results in decreased abundance of the compound, in Intestines (PMID 39288879)
- [[Cadmium co-treated with [Polyvinyl Chloride results in increased abundance of Microplastics]] affects metabolic process] which results in decreased abundance of the compound, in Intestines (PMID 39288879)

Compound: indol-3-yl pyruvic acid (MeSH C008122)
